a 5'-end NTP-ribonucleotide-RNA (cpd42800) in ModelSEED biochemistry

Formed in:
- NTP + a 5'-end adenosine-5'-diphospho-5'-ribonucleotide-RNA <=> AMP + H+ + a 5'-end NTP-ribonucleotide-RNA (rxn54306)
Consumed in:
- H2O + a 5'-end NTP-ribonucleotide-RNA <=> PPi + H+ + a 5'-end phospho-ribonucleoside-ribonucleotide-RNA (rxn54307)